Relations of Homo sapiens PSENEN in Comparative Toxicogenomics Database, through Pathway Commons
Pathway Commons computed the links between genes from records about chemicals. Many just mean that two genes share a chemical or a treatment in the cited papers.

PSENEN has its state changed by AQP7 [PMID 11972053, 32406909]; AQP9 [PMID 11972053, 19341753, 32406909]; AS3MT [PMID 28537708, 32406909]; CTSL [PMID 23968587, 32406909]; GSTO1 [PMID 16930657, 32406909]; PNP [PMID 12928150, 19248796, 32406909]; SLCO1B1 [PMID 16479312, 32406909].
PSENEN is affected by 17beta-estradiol [PMID 21632981, 23019147]; 2,3,7,8-tetrachlorodibenzodioxine [PMID 21632981]; CGP 52608 [PMID 28238834]; Lactic Acid [PMID 30851411]; Resveratrol [PMID 23557933]; all-trans-retinoic acid [PMID 33167477]; arsenite(3-) [PMID 32406909]; atrazine [PMID 22378314]; azoxystrobin [PMID 33512557]; benzo[a]pyrene [PMID 27901495]; bisphenol A [PMID 28159858, 29275510, 33243503]; cadmium atom [PMID 35301059]; cannabidiol [PMID 28025562]; cobalt dichloride [PMID 19376846]; cyclosporin A [PMID 20106945]; doxorubicin [PMID 29803840]; enzalutamide [PMID 30940724]; methyl methanesulfonate [PMID 23649840]; pyrimidifen [PMID 33512557]; rotenone [PMID 33512557]; temozolomide [PMID 31758290].
PSENEN is in a complex with G3BP1; RORA.